# Blood group substance B
KEGG glycan G00271
Also called: (Gal)2 (LFuc)1

## Properties
* Mass: 488.4
* Composition: (Gal)2 (LFuc)1

## References
* Katayama T et al. Molecular cloning and characterization of Bifidobacterium bifidum 1,2-alpha-L-fucosidase (AfcA), a novel inverting glycosidase (glycoside hydrolase family 95). J Bacteriol 186:4885-93 (2004) PMID:15262925
